Equation: carminate + O2 = 3'-dehydrocarminate + H2O2
Left side:
- carminate [carminate(2−)]: CHEBI:149531; formula C22H18O13, charge -2; SMILES Cc1c(C(=O)[O-])c(O)cc2c1C(=O)c1c(O)c([C@@H]3O[C@H](CO)[C@@H](O)[C@H](O)[C@H]3O)c([O-])c(O)c1C2=O
- O2 [dioxygen]: CHEBI:15379; formula O2, charge 0; SMILES O=O
Right side:
- 3'-dehydrocarminate [3'-dehydrocarminate(2−)]: CHEBI:192513; formula C22H16O13, charge -2; SMILES Cc1c(C(=O)[O-])c(O)cc2c1C(=O)c1c(O)c([C@@H]3O[C@H](CO)[C@@H](O)C(=O)[C@H]3O)c([O-])c(O)c1C2=O
- H2O2 [hydrogen peroxide]: CHEBI:16240; formula H2O2, charge 0; SMILES OO
Reaction SMILES (left to right): CC1=C(C(=O)[O-])C(O)=CC2=C1C(=O)C1=C(O)\C([C@@H]3O[C@H](CO)[C@@H](O)[C@H](O)[C@H]3O)=C([O-])/C(O)=C\1C2=O.O=O>>CC1=C(C(=O)[O-])C(O)=CC2=C1C(=O)C1=C(O)\C([C@@H]3O[C@H](CO)[C@@H](O)C(=O)[C@H]3O)=C([O-])/C(O)=C\1C2=O.[H]OO[H]
Status: approved, chemically balanced.

Enzymes curated in Swiss-Prot (1 proteins, 1 organisms):
- Microbacterium sp: carA (P0DXE4; experimental; PMID:34583991)

Literature: PMID:34583991

Enzyme classification: EC 1.1.3.50, C-glycoside oxidase
Cross-references: MetaCyc RXN-23263; KEGG R13033
Rhea entry RHEA:75251.
